Reaction: S-adenosyl-L-homocysteine (MNXM1102167) + a fatty acid methyl ester (MNXM11547) = S-adenosyl-L-methionine (MNXM1363767) + a fatty acid (MNXM1371144)
Not balanced or not checked.
Compounds:
- S-adenosyl-L-homocysteine (MNXM1102167; chebi:57856), C14H20N6O5S, charge 0, SMILES NC1=NC=NC2=C1N=CN2[C@@H]1O[C@H](CSCC[C@H]([NH3+])C(=O)[O-])[C@@H](O)[C@H]1O
- a fatty acid methyl ester (MNXM11547; chebi:4986), C2H3O2*, charge 0, SMILES [*]C(=O)OC
- S-adenosyl-L-methionine (MNXM1363767; chebi:59789), C15H23N6O5S, charge 1, SMILES C[S+](CC[C@H]([NH3+])C(=O)[O-])C[C@H]1O[C@@H](N2C=NC3=C2N=CN=C3N)[C@H](O)[C@@H]1O
- a fatty acid (MNXM1371144; chebi:28868), CO2*, charge -1, SMILES [*]C(=O)[O-]

The same reaction in each source database:
- Rhea: a fatty acid + S-adenosyl-L-methionine = a fatty acid methyl ester + S-adenosyl-L-homocysteine

Names: fatty-acid O-methyltransferase
EC numbers: 2.1.1.15 (fatty-acid O-methyltransferase)
Source identifiers: Rhea 23012
MetaNetX MNXR166250
